MNXR108944: geranylgeranyl-diphosphate:3-(O-geranylgeranyl)-sn-glycerol 1-phosphate geranylgeranyltransferase

Reaction: diphosphate (MNXM11) + 2,3-bis-O-(geranylgeranyl)-sn-glycerol 1-phosphate (MNXM741317) = (2E,6E,10E)-geranylgeranyl diphosphate (MNXM728266) + sn-3-O-(geranylgeranyl)glycerol 1-phosphate (MNXM731428)
Mass and charge balanced.
Compounds:
- diphosphate (MNXM11; chebi:33019), HO7P2, charge -3, SMILES [H]OP(=O)([O-])OP(=O)([O-])[O-]
- 2,3-bis-O-(geranylgeranyl)-sn-glycerol 1-phosphate (MNXM741317; chebi:58837), C43H71O6P, charge -2, SMILES CC(C)=CCC/C(C)=C/CC/C(C)=C/CC/C(C)=C/COC[C@@H](COP(=O)([O-])[O-])OC/C=C(\C)CC/C=C(\C)CC/C=C(\C)CCC=C(C)C
- (2E,6E,10E)-geranylgeranyl diphosphate (MNXM728266; chebi:58756), C20H33O7P2, charge -3, SMILES CC(C)=CCC/C(C)=C/CC/C(C)=C/CC/C(C)=C/COP(=O)([O-])OP(=O)([O-])[O-]
- sn-3-O-(geranylgeranyl)glycerol 1-phosphate (MNXM731428; chebi:57677), C23H39O6P, charge -2, SMILES CC(C)=CCC/C(C)=C/CC/C(C)=C/CC/C(C)=C/COC[C@H](O)COP(=O)([O-])[O-]
EC numbers: 2.5.1.42 (geranylgeranylglycerol-phosphate geranylgeranyltransferase)

The same reaction in each source database:
- KEGG R04520 (geranylgeranyl-diphosphate:3-(O-geranylgeranyl)-sn-glycerol 1-phosphate geranylgeranyltransferase): Geranylgeranyl diphosphate + 3-(O-Geranylgeranyl)-sn-glycerol 1-phosphate <=> Diphosphate + 2,3-Bis-(O-geranylgeranyl)-sn-glycerol 1-phosphate
- MetaCyc 2.5.1.42-RXN: sn-3-(O-geranylgeranyl)glycerol 1-phosphate + geranylgeranyl diphosphate => 2,3-bis-O-geranylgeranyl-sn-glycerol 1-phosphate + diphosphate
- Rhea 18109: sn-3-O-(geranylgeranyl)glycerol 1-phosphate + (2E,6E,10E)-geranylgeranyl diphosphate = 2,3-bis-O-(geranylgeranyl)-sn-glycerol 1-phosphate + diphosphate
- ModelSEED rxn03114 (Geranylgeranyl diphosphate:sn-3-O-(geranylgeranyl)glycerol 1-phosphate geranylgeranyltransferase; 1-phosphate geranylgeranyltransferase; Geranylgeranyl diphosphate:sn-3-O-(geranylgeranyl)glycerol; R04520): Geranylgeranyl diphosphate + sn-3-O-(Geranylgeranyl)glycerol 1-phosphate = PPi + H+ + 2,3-Bis-O-(geranylgeranyl)glycerol 1-phosphate
- ModelSEED rxn17642 (geranylgeranyloxyglycerol phosphate geranylgeranyltransferase; (S)-2,3-di-O-geranylgeranylglyceryl phosphate synthase; 2.5.1.42-RXN.c; DGGGP synthase; DGGGPS; geranylgeranyl diphosphate:sn-3-O-(geranylgeranyl)glycerol 1-phosphate geranylgeranyltransferase; geranylgeranylglycerol-phosphate geranylgeranyltransferase; geranylgeranyltransferase II): Geranylgeranyl diphosphate + sn-3-O-(geranylgeranyl)glyceryl 1-phosphate = PPi + H+ + 2,3-Bis-O-(geranylgeranyl)glycerol 1-phosphate
- ModelSEED rxn17643 (geranylgeranyloxyglycerol phosphate geranylgeranyltransferase; (S)-2,3-di-O-geranylgeranylglyceryl phosphate synthase; 2.5.1.42-RXN.p; DGGGP synthase; DGGGPS; geranylgeranyl diphosphate:sn-3-O-(geranylgeranyl)glycerol 1-phosphate geranylgeranyltransferase; geranylgeranylglycerol-phosphate geranylgeranyltransferase; geranylgeranyltransferase II): Geranylgeranyl diphosphate + sn-3-O-(geranylgeranyl)glyceryl 1-phosphate = PPi + H+ + 2,3-Bis-O-(geranylgeranyl)glycerol 1-phosphate
